Biotransformation rule bt0421: Formamide -> Amine + Formate (EAWAG-BBD)

Aerobic Likelihood: Neutral
EAWAG-BBD Reaction(s):
- N-Formylmaleamate ([O-]C(=O)\C=C/C(=O)NC=O) + H2O => Formate ([O-]C=O) + Maleamate (NC(=O)\C=C/C([O-])=O) + H+; catalysed by N-formylmaleamate deformylase (EC 3.5.1.106); reference: Gauthier JJ, Rittenberg SC. J Biol Chem (1971) 246(11): 3737-42.
Similarities:
bt0027: primary Amide --> Carboxylate
bt0067: secondary Amide --> Carboxylate + primary Amine
bt0430: tertiary Amide --> Carboxylate + secondary Amine
Enzymes whose known reactions match this rule in silico (enviLink): formylmethanofuran dehydrogenase (EC 1.2.7.12);  (EC 3.5.1.-); 2-amino-5-formylamino-6-ribosylaminopyrimidin-4(3H)-one 5'-monophosphate deformylase (EC 3.5.1.102); N-formylmaleamate deformylase (EC 3.5.1.106); aspartoacylase (EC 3.5.1.15); formylmethionine deformylase (EC 3.5.1.31); N-formylglutamate deformylase (EC 3.5.1.68); formylaspartate deformylase (EC 3.5.1.8); arylformamidase (EC 3.5.1.9); N-substituted formamide deformylase (EC 3.5.1.91); GTP cyclohydrolase I (EC 3.5.4.16).